Pathway figure: Vascular endothelial growth factor-B in metabolic homoeostasis: current evidence
Paper: The role of vascular endothelial growth factor-B in metabolic homoeostasis: current evidence.  Mohammad Ishraq Zafar, et al. Biosci Rep. 2017 Aug 31;37(4):BSR20171089. PMC5577206, F2
Candidate Homo sapiens genes, from OCR of the figure and alias matching: FAS, NRP1, VEGFA, VEGFB
Candidate Mus musculus genes, from OCR of the figure and alias matching: Fas, Nrp1, Vegfa

Caption: VEGF-B secreted by cardiocytes, skeletal muscle cells and brown adipose tissue cells signals in a paracrine fashion to the receptors VEGFR1 and NRP1 located on the abluminal membrane of ECs. The binding of VEGF-B to VEGFR1 displays VEGF-A from its VEGFR1 receptor, activates the VEGF-A/VEGFR2 pathway and increases capillary density and tissue perfusion, while stimulation of ECs with VEGF-B up-regulates the expression of vascular FATPs and induces subsequent transport of FAs across the EC layer into tissue cells. Abbreviation: NRP-1, neuropilin 1. Modified from []: Hagberg C., Mehlem A., Falkevall A., Muhl L. and Eriksson U. (2013) Endothelial fatty acid transport: role of vascular endothelial growth factor B. Physiology (Bethesda), 28 (2), 125–134)
